N-(acetyl)-sphing-4-enine + a 1,2-diacyl-sn-glycero-3-phosphocholine = 1-O-acyl-N-(acetyl)-sphing-4-enine + a 2-acyl-sn-glycero-3-phosphocholine
Rhea reaction RHEA:44512

Left side:
- N-(acetyl)-sphing-4-enine [N-acetylsphingosine]: CHEBI:46979; formula C20H39NO3, charge 0; SMILES CCCCCCCCCCCCC/C=C/[C@@H](O)[C@H](CO)NC(C)=O
- a 1,2-diacyl-sn-glycero-3-phosphocholine [1,2-diacyl-sn-glycero-3-phosphocholine]: CHEBI:57643; formula C10H18NO8PR2, charge 0; SMILES [1*]C(=O)OC[C@H](COP(=O)([O-])OCC[N+](C)(C)C)OC([2*])=O
Right side:
- 1-O-acyl-N-(acetyl)-sphing-4-enine [1-O-acyl-N-acetylsphingosine]: CHEBI:84483; formula C21H38NO4R, charge 0; SMILES *C(=O)OC[C@H](NC(C)=O)[C@H](O)/C=C/CCCCCCCCCCCCC
- a 2-acyl-sn-glycero-3-phosphocholine [2-acyl-sn-glycero-3-phosphocholine]: CHEBI:57875; formula C9H19NO7PR, charge 0; SMILES [1*]C(=O)O[C@H](CO)COP(=O)([O-])OCC[N+](C)(C)C
Reaction SMILES (left to right): CCCCCCCCCCCCC/C=C/[C@@H](O)[C@H](CO)NC(C)=O.[1*]C(=O)OC[C@]([H])(COP(=O)([O-])OCC[N+](C)(C)C)OC([2*])=O>>*C(=O)OC[C@H](NC(C)=O)[C@H](O)/C=C/CCCCCCCCCCCCC.[1*]C(=O)O[C@H](CO)COP(=O)([O-])OCC[N+](C)(C)C
Status: approved, chemically balanced.
General form of 7 reaction(s):
- 1-(9Z-octadecenoyl)-2-hexadecanoyl-sn-glycero-3-phosphocholine + N-(acetyl)-sphing-4-enine = 1-(9Z-octadecenoyl)-N-(acetyl)-sphing-4-enine + 2-hexadecanoyl-sn-glycero-3-phosphocholine (RHEA:38767)
- 1-hexadecanoyl-2-(5Z,8Z,11Z,14Z-eicosatetraenoyl)-sn-glycero-3-phosphocholine + N-(acetyl)-sphing-4-enine = 1-hexadecanoyl-N-(acetyl)-sphing-4-enine + 2-(5Z,8Z,11Z,14Z)-eicosatetraenoyl-sn-glycero-3-phosphocholine (RHEA:38775)
- 1-(9Z)-octadecenoyl-2-octadecanoyl-sn-glycero-3-phosphocholine + N-(acetyl)-sphing-4-enine = 2-octadecanoyl-sn-glycero-3-phosphocholine + 1-(9Z-octadecenoyl)-N-(acetyl)-sphing-4-enine (RHEA:38791)
- 1-octadecanoyl-2-(9Z-octadecenoyl)-sn-glycero-3-phosphocholine + N-(acetyl)-sphing-4-enine = 1-octadecanoyl-N-(acetyl)-sphing-4-enine + 2-(9Z-octadecenoyl)-sn-glycero-3-phosphocholine (RHEA:38799)
- 1-hexadecanoyl-2-(4Z,7Z,10Z,13Z,16Z,19Z-docosahexaenoyl)-sn-glycero-3-phosphocholine + N-(acetyl)-sphing-4-enine = 2-(4Z,7Z,10Z,13Z,16Z,19Z-docosahexaenoyl)-sn-glycero-3-phosphocholine + 1-hexadecanoyl-N-(acetyl)-sphing-4-enine (RHEA:38815)
- 1-octadecanoyl-2-(9Z,12Z)-octadecadienoyl-sn-glycero-3-phosphocholine + N-(acetyl)-sphing-4-enine = 1-octadecanoyl-N-(acetyl)-sphing-4-enine + 2-(9Z,12Z-octadecadienoyl)-sn-glycero-3-phosphocholine (RHEA:57112)
- 1-octadecanoyl-2-(5Z,8Z,11Z,14Z-eicosatetraenoyl)-sn-glycero-3-phosphocholine + N-(acetyl)-sphing-4-enine = 1-octadecanoyl-N-(acetyl)-sphing-4-enine + 2-(5Z,8Z,11Z,14Z)-eicosatetraenoyl-sn-glycero-3-phosphocholine (RHEA:57120)

Enzymes curated in Swiss-Prot (5 proteins, 5 organisms):
- Homo sapiens (Human): PLA2G15, Lysosomal phospholipase A and acyltransferase (Q8NCC3; physiological direction left-to-right; experimental; PMID:29724779)
- Mus musculus (Mouse): Pla2g15, Lysosomal phospholipase A and acyltransferase (Q8VEB4; physiological direction left-to-right; experimental; PMID:16837646, PMID:15294901)
- Bos taurus (Bovine): PLA2G15, Lysosomal phospholipase A and acyltransferase (Q8WMP9; physiological direction left-to-right; curator inference; PMID:11790796)
- Canis lupus familiaris (Dog) (Canis familiaris): PLA2G15, Lysosomal phospholipase A and acyltransferase (Q6XPZ3; physiological direction left-to-right; by similarity)
- Rattus norvegicus (Rat): Pla2g15, Lysosomal phospholipase A and acyltransferase (Q675A5; physiological direction left-to-right; curator inference; PMID:15294901)

Literature: PMID:16837646, PMID:29724779
